Relations of Homo sapiens SETMAR in Comparative Toxicogenomics Database, through Pathway Commons
Gene-to-gene relations here were derived automatically, often by joining two papers through a shared chemical. They need not mean that one gene acts on the other.

SETMAR has its state changed by OGA.
SETMAR is affected by 17beta-estradiol [PMID 32030086]; 2,2',4,4'-Tetrabromodiphenyl ether [PMID 19095052]; 2-methylcholine [PMID 21179406]; CGP 52608 [PMID 28238834]; Resveratrol [PMID 19371625]; Selenium [PMID 19244175]; Zinc deficiency [PMID 22171008]; aflatoxin B1 [PMID 27153756]; all-trans-retinoic acid [PMID 33167477]; atrazine [PMID 22378314]; benzo[a]pyrene [PMID 27901495]; bisphenol A [PMID 32030086, 36737804]; butanal [PMID 26079696]; cisplatin [PMID 19561079, 27392435]; cyclosporin A [PMID 20106945, 21632981, 25562108, 27989131]; doxorubicin [PMID 29803840]; enzyme inhibitor [PMID 23301498]; hydrogen peroxide [PMID 21179406]; methyl methanesulfonate [PMID 23649840]; paracetamol [PMID 29067470]; pentanal [PMID 26079696]; perfluorooctane-1-sulfonic acid [PMID 25812627]; perfluorooctanoic acid [PMID 25812627]; phenobarbital [PMID 19159669]; potassium chromate [PMID 22714537].
SETMAR is affected by quercetin [PMID 21632981]; sunitinib [PMID 31533062]; trichostatin A [PMID 28542535]; tunicamycin [PMID 22378314]; valproic acid [PMID 19136453, 21427059, 25979313, 29154799].
SETMAR is in a complex with RORA.